Lipid metabolites as metabolic messengers in inter-organ communication
Lipid metabolites as metabolic messengers in inter-organ communication. Sihao Liu, et al. Trends Endocrinol Metab. ;25(7):356-363. PMC4077945, F1

Top panel: de novo lipogenesis is controlled by several rate-limiting enzymes that convert acetyl-CoA into palmitate (C16:0), palmitoleate (C16:1), stearate (C18:0) and oleate (C18:1). These fatty acids provide building blocks for complex lipids such as triglycerides and phospholipids. In the liver, de novo lipogenesis increases circulating concentrations of PC(18:0/18:1) following feeding to promote fatty acid uptake by the muscle, an activity requiring intact PPARα signaling. Furthermore, hepatic synthesis of PC(16:0/18:1) during the dark cycle may later act as a PPARα ligand during the light cycle to increase oxidation of fatty acids. De novo synthesis of palmitoleate by adipose is conducive to increased glucose uptake by muscle and decreased lipogenesis in the liver. FA: fatty acid; ACL: ATP citrate lyase; ACC: acetyl-CoA carboxylase; FAS: fatty acid synthase; SCD1: stearoyl-CoA desaturase 1; ELOVL6: elongation of long-chain fatty acids family member 6. Lower panel: eicosanoids, which include both pro- and anti-inflammatory lipid mediators, are synthesized from essential fatty acids (e.g., ω-3 and ω-6 fatty acids). They are primarily produced by immune cells such as tissue resident macrophages (Mϕ). Resolvins RvD1 and RvD2 have been shown to enhance adiponectin expression and suppress meta-inflammation in white adipose tissue. Additionally, β-aminoisobutyric acid (BAIBA) is a by-product of the valine degradation and the fatty acid oxidation pathway in muscle. Its circulating level is increased during endurance exercise. BAIBA has been implicated as an exercise-induced myokine that promotes white adipose tissue browning.

Possible Homo sapiens genes, matched automatically to the figure's text: PPARA, FAS, ELOVL6
